# est1

Organism: Schizosaccharomyces pombe
Source: Gene Ontology annotations (PomBase)

Activated targets (1):
- trt1 (SPBC29A3.14c), telomerase reverse transcriptase Trt1: target of enzyme activator activity, experiment, PMID 12676088

Regulator gene: SPBC2D10.13, telomerase regulator Est1
